# Dual specificity protein phosphatase 19 (gene DUSP19, UniProt Q8WTR2, HMDBP08907, locus 2q32.1); also called Dual specificity phosphatase TS-DSP1, LMW-DSP3, Low molecular weight dual specificity phosphatase 3, Protein phosphatase SKRP1, SAPK pathway-regulating phosphatase 1, Stress-activated protein kinase pathway-regulating phosphatase 1

Organism: Homo sapiens
Type: enzyme
EC: 3.1.3.16, 3.1.3.48
Location: Cytoplasmic
General function: Involved in phosphatase activity
Specific function: Has a dual specificity toward Ser/Thr and Tyr-containing proteins.
Domains: DSPc (PF00782)

## Reactions
Protein tyrosine phosphate + Water = protein tyrosine + Phosphate (experimental data)
A phosphoprotein + Water = a protein + Phosphate (experimental data)

## Associated metabolites
Phosphate; Calcium; Water

## Gene Ontology
Biological process: positive regulation of JNK cascade; peptidyl-tyrosine dephosphorylation; JNK cascade; negative regulation of JNK cascade; negative regulation of JUN kinase activity; inactivation of MAPK activity; positive regulation of JUN kinase activity
Cellular component: cytoplasm
Function: phosphatase activity; phosphoric ester hydrolase activity; hydrolase activity; phosphoprotein phosphatase activity; protein tyrosine/serine/threonine phosphatase activity; catalytic activity; hydrolase activity, acting on ester bonds
Molecular function: protein kinase inhibitor activity; protein tyrosine phosphatase activity; JUN kinase phosphatase activity; MAP-kinase scaffold activity; mitogen-activated protein kinase kinase kinase binding; protein kinase activator activity; protein tyrosine/threonine phosphatase activity
Process: dephosphorylation; phosphate metabolic process; phosphorus metabolic process; cellular metabolic process; protein amino acid dephosphorylation; metabolic process

## References
PMID 14702039, PMID 15815621, PMID 15489334, PMID 12479873, PMID 11959862